MNXR120627: 1'-carboxy-chondrochloren decarboxylase

Reaction: FADH2 + CO2 + H(+) + chondrochloren A = FAD + 1'-carboxy-chondrochloren A
Mass and charge balanced.
Compounds:
- FADH2 (MNXM1105762; chebi:58307), C27H33N9O15P2, charge -2, SMILES CC1=CC2=C(C=C1C)N(C[C@H](O)[C@H](O)[C@H](O)COP(=O)([O-])OP(=O)([O-])OC[C@H]1O[C@@H](N3C=NC4=C3N=CN=C4N)[C@H](O)[C@@H]1O)C1=C(N2)C(=O)NC(=O)N1
- CO2 (MNXM13; chebi:16526), CO2, charge 0, SMILES O=C=O
- H(+) (MNXM1; mnx:PROTON), H, charge 1, SMILES [H+]
- chondrochloren A (MNXM731044; chebi:132426), C27H40ClNO7, charge 0, SMILES CCCC[C@@H](C)[C@H](O)[C@H](C)C(=O)/C(C)=C/[C@@H](OC)[C@@H](O)[C@@H](OC)C(=O)N/C=C\C1=CC(Cl)=C(O)C=C1
- FAD (MNXM1364149; chebi:57692), C27H33N9O15P2, charge 0, SMILES CC1=CC2=C(C=C1C)N(C[C@H](O)[C@H](O)[C@H](O)COP(=O)(O)OP(=O)(O)OC[C@H]1O[C@@H](N3C=NC4=C3N=CN=C4N)[C@H](O)[C@@H]1O)C1=NC(=O)NC(=O)C1=N2
- 1'-carboxy-chondrochloren A (MNXM165398; chebi:231889), C28H41ClNO9, charge -1, SMILES CCCC[C@@H](C)[C@H](O)[C@H](C)C(=O)/C(C)=C/[C@@H](OC)[C@@H](O)[C@@H](OC)C(=O)N[C@H](CC1=CC(Cl)=C(O)C=C1)C(=O)[O-]
EC numbers: 4.1.1.129 (1'-carboxy-chondrochloren decarboxylase); 4.1.1.M3

The same reaction in each source database:
- MetaCyc RXN-17063: 1'-carboxy-chondrochloren A + FAD + 2 H+ => chondrochloren A + CO2 + FADH2
- Rhea 81491: 1'-carboxy-chondrochloren A + FAD + 2 H(+) = chondrochloren A + FADH2 + CO2
- ModelSEED rxn46432: FAD + H+ + 1'-carboxy-chondrochloren A = CO2 + FADH2 + chondrochloren A
